L-rhamnose metabolism in Salmonella paratyphi B (strain ATCC BAA-1250 / SPB7)

Class: Carbohydrate metabolism

Member: L-rhamnose mutarotase, gene rhaM (SPAB_05009), UniProt A9MZC2, EC 5.1.3.32
  alpha-L-rhamnose = beta-L-rhamnose [RHEA:25584]
  Location: Cytoplasm
  Function: Involved in the anomeric conversion of L-rhamnose.
  Evidence for the pathway: by sequence model
